# PBAF complex (Polybromo- and BAF containing complex) 4

Organism: Homo sapiens

## Subunits
Actin-like protein 6A (ACTL6A, UniProt O96019). Involved in transcriptional activation and repression of select genes by chromatin remodeling (alteration of DNA-nucleosome topology). Required for maximal ATPase activity of SMARCA4/BRG1/BAF190A and for association of the SMARCA4/BRG1/BAF190A containing remodeling complex BAF with chromatin/nuclear matrix. Belongs to the neural progenitors-specific chromatin remodeling complex (npBAF complex) and is required for the proliferation of neural progenitors. During neural development a switch from a stem/progenitor to a post-mitotic chromatin remodeling mechanism occurs as neurons exit the cell cycle and become committed to their adult state. The transition from proliferating neural stem/progenitor cells to post-mitotic neurons requires a switch in subunit composition of the npBAF and nBAF complexes. As neural progenitors exit mitosis and differentiate into neurons, npBAF complexes which contain ACTL6A/BAF53A and PHF10/BAF45A, are exchanged for homologous alternative ACTL6B/BAF53B and DPF1/BAF45B or DPF3/BAF45C subunits in neuron-specific complexes (nBAF). The npBAF complex is essential for the self-renewal/proliferative capacity of the multipotent neural stem cells. The nBAF complex along with CREST plays a role regulating the activity of genes essential for dendrite growth (By similarity). Component of the NuA4 histone acetyltransferase (HAT) complex which is involved in transcriptional activation of select genes principally by acetylation of nucleosomal histones H4 and H2A. This modification may both alter nucleosome - DNA interactions and promote interaction of the modified histones with other proteins which positively regulate transcription. This complex may be required for the activation of transcriptional programs associated with oncogene and proto-oncogene mediated growth induction, tumor suppressor mediated growth arrest and replicative senescence, apoptosis, and DNA repair. NuA4 may also play a direct role in DNA repair when recruited to sites of DNA damage. Putative core component of the chromatin remodeling INO80 complex which is involved in transcriptional regulation, DNA replication and probably DNA repair.
AT-rich interactive domain-containing protein 2 (ARID2, UniProt Q68CP9). Involved in transcriptional activation and repression of select genes by chromatin remodeling (alteration of DNA-nucleosome topology). Required for the stability of the SWI/SNF chromatin remodeling complex SWI/SNF-B (PBAF). May be involved in targeting the complex to different genes. May be involved in regulating transcriptional activation of cardiac genes.
Protein polybromo-1 (PBRM1, UniProt Q86U86). Involved in transcriptional activation and repression of select genes by chromatin remodeling (alteration of DNA-nucleosome topology). Acts as a negative regulator of cell proliferation.
Transcription activator BRG1 (SMARCA4, UniProt P51532), EC 3.6.4.-. Transcriptional coactivator cooperating with nuclear hormone receptors to potentiate transcriptional activation. Component of the CREST-BRG1 complex, a multiprotein complex that regulates promoter activation by orchestrating a calcium-dependent release of a repressor complex and a recruitment of an activator complex. In resting neurons, transcription of the c-FOS promoter is inhibited by BRG1-dependent recruitment of a phospho-RB1-HDAC repressor complex. Upon calcium influx, RB1 is dephosphorylated by calcineurin, which leads to release of the repressor complex. At the same time, there is increased recruitment of CREBBP to the promoter by a CREST-dependent mechanism, which leads to transcriptional activation. The CREST-BRG1 complex also binds to the NR2B promoter, and activity-dependent induction of NR2B expression involves a release of HDAC1 and recruitment of CREBBP. Belongs to the neural progenitors-specific chromatin remodeling complex (npBAF complex) and the neuron-specific chromatin remodeling complex (nBAF complex). During neural development a switch from a stem/progenitor to a post-mitotic chromatin remodeling mechanism occurs as neurons exit the cell cycle and become committed to their adult state. The transition from proliferating neural stem/progenitor cells to post-mitotic neurons requires a switch in subunit composition of the npBAF and nBAF complexes. As neural progenitors exit mitosis and differentiate into neurons, npBAF complexes which contain ACTL6A/BAF53A and PHF10/BAF45A, are exchanged for homologous alternative ACTL6B/BAF53B and DPF1/BAF45B or DPF3/BAF45C subunits in neuron-specific complexes (nBAF). The npBAF complex is essential for the self-renewal/proliferative capacity of the multipotent neural stem cells. The nBAF complex along with CREST plays a role regulating the activity of genes essential for dendrite growth. SMARCA4/BAF190A may promote neural stem cell self-renewal/proliferation by enhancing Notch-dependent proliferative signals, while concurrently making the neural stem cell insensitive to SHH-dependent differentiating cues (By similarity). Acts as a corepressor of ZEB1 to regulate E-cadherin transcription and is required for induction of epithelial-mesenchymal transition (EMT) by ZEB1.
SWI/SNF-related matrix-associated actin-dependent regulator of chromatin subfamily B member 1 (SMARCB1, UniProt Q12824). Core component of the BAF (hSWI/SNF) complex. This ATP-dependent chromatin-remodeling complex plays important roles in cell proliferation and differentiation, in cellular antiviral activities and inhibition of tumor formation. The BAF complex is able to create a stable, altered form of chromatin that constrains fewer negative supercoils than normal. This change in supercoiling would be due to the conversion of up to one-half of the nucleosomes on polynucleosomal arrays into asymmetric structures, termed altosomes, each composed of 2 histones octamers. Stimulates in vitro the remodeling activity of SMARCA4/BRG1/BAF190A. Involved in activation of CSF1 promoter. Belongs to the neural progenitors-specific chromatin remodeling complex (npBAF complex) and the neuron-specific chromatin remodeling complex (nBAF complex). During neural development a switch from a stem/progenitor to a post-mitotic chromatin remodeling mechanism occurs as neurons exit the cell cycle and become committed to their adult state. The transition from proliferating neural stem/progenitor cells to post-mitotic neurons requires a switch in subunit composition of the npBAF and nBAF complexes. As neural progenitors exit mitosis and differentiate into neurons, npBAF complexes which contain ACTL6A/BAF53A and PHF10/BAF45A, are exchanged for homologous alternative ACTL6B/BAF53B and DPF1/BAF45B or DPF3/BAF45C subunits in neuron-specific complexes (nBAF). The npBAF complex is essential for the self-renewal/proliferative capacity of the multipotent neural stem cells. The nBAF complex along with CREST plays a role regulating the activity of genes essential for dendrite growth (By similarity). Plays a key role in cell-cycle control and causes cell cycle arrest in G0/G1.
SWI/SNF complex subunit SMARCC1 (SMARCC1, UniProt Q92922). Involved in transcriptional activation and repression of select genes by chromatin remodeling (alteration of DNA-nucleosome topology). May stimulate the ATPase activity of the catalytic subunit of the complex. Belongs to the neural progenitors-specific chromatin remodeling complex (npBAF complex) and the neuron-specific chromatin remodeling complex (nBAF complex). During neural development a switch from a stem/progenitor to a post-mitotic chromatin remodeling mechanism occurs as neurons exit the cell cycle and become committed to their adult state. The transition from proliferating neural stem/progenitor cells to post-mitotic neurons requires a switch in subunit composition of the npBAF and nBAF complexes. As neural progenitors exit mitosis and differentiate into neurons, npBAF complexes which contain ACTL6A/BAF53A and PHF10/BAF45A, are exchanged for homologous alternative ACTL6B/BAF53B and DPF1/BAF45B or DPF3/BAF45C subunits in neuron-specific complexes (nBAF). The npBAF complex is essential for the self-renewal/proliferative capacity of the multipotent neural stem cells. The nBAF complex along with CREST plays a role regulating the activity of genes essential for dendrite growth (By similarity).
SWI/SNF complex subunit SMARCC2 (SMARCC2, UniProt Q8TAQ2). Involved in transcriptional activation and repression of select genes by chromatin remodeling (alteration of DNA-nucleosome topology). Can stimulate the ATPase activity of the catalytic subunit of these complexes. May be required for CoREST dependent repression of neuronal specific gene promoters in non-neuronal cells. Belongs to the neural progenitors-specific chromatin remodeling complex (npBAF complex) and the neuron-specific chromatin remodeling complex (nBAF complex). During neural development a switch from a stem/progenitor to a post-mitotic chromatin remodeling mechanism occurs as neurons exit the cell cycle and become committed to their adult state. The transition from proliferating neural stem/progenitor cells to post-mitotic neurons requires a switch in subunit composition of the npBAF and nBAF complexes. As neural progenitors exit mitosis and differentiate into neurons, npBAF complexes which contain ACTL6A/BAF53A and PHF10/BAF45A, are exchanged for homologous alternative ACTL6B/BAF53B and DPF1/BAF45B or DPF3/BAF45C subunits in neuron-specific complexes (nBAF). The npBAF complex is essential for the self-renewal/proliferative capacity of the multipotent neural stem cells. The nBAF complex along with CREST plays a role regulating the activity of genes essential for dendrite growth (By similarity).
SWI/SNF-related matrix-associated actin-dependent regulator of chromatin subfamily E member 1 (SMARCE1, UniProt Q969G3). Involved in transcriptional activation and repression of select genes by chromatin remodeling (alteration of DNA-nucleosome topology). Belongs to the neural progenitors-specific chromatin remodeling complex (npBAF complex) and the neuron-specific chromatin remodeling complex (nBAF complex). During neural development a switch from a stem/progenitor to a post-mitotic chromatin remodeling mechanism occurs as neurons exit the cell cycle and become committed to their adult state. The transition from proliferating neural stem/progenitor cells to post-mitotic neurons requires a switch in subunit composition of the npBAF and nBAF complexes. As neural progenitors exit mitosis and differentiate into neurons, npBAF complexes which contain ACTL6A/BAF53A and PHF10/BAF45A, are exchanged for homologous alternative ACTL6B/BAF53B and DPF1/BAF45B or DPF3/BAF45C subunits in neuron-specific complexes (nBAF). The npBAF complex is essential for the self-renewal/proliferative capacity of the multipotent neural stem cells. The nBAF complex along with CREST plays a role regulating the activity of genes essential for dendrite growth (By similarity). Required for the coactivation of estrogen responsive promoters by Swi/Snf complexes and the SRC/p160 family of histone acetyltransferases (HATs). Also specifically interacts with the CoREST corepressor resulting in repression of neuronal specific gene promoters in non-neuronal cells.
SWI/SNF-related matrix-associated actin-dependent regulator of chromatin subfamily D member 2 (SMARCD2, UniProt Q92925). Involved in transcriptional activation and repression of select genes by chromatin remodeling (alteration of DNA-nucleosome topology).